# Lolitrem K
KEGG compound C20533

Properties
* Formula: C37H47NO6
* Exact mass: 601.3403
* Mol weight: 601.77

Cross-references
* PubChem: 172232279
* ChEBI: 182165
